Organism: Homo sapiens
Source: PanglaoDB, organ

Members (115):
1. ACKR3, ACTA2, ACTC1, ACTG2, ADAMDEC1, AKT2, ANGPT1, ANKRD1, AOC3, BGN, CA3, CALD1, CCN3, CD109, CDH11, CDH3, CNN1, CRABP1, DES, DMPK, EGFR, EHD2, FABP4, FAS, FBLN5, FHL2, FOXF1, FST, GATA5, GFAP, GJA4, GJC1, GRWD1, HEXIM1, HHIP, HSPB6, IRAG1, ITGA1, ITGA8, ITGA9, JPH2, KAT2B, KCNAB1, KCNMB1, KIF1C, KRT14, KRT17, KRT5, LAMB2, LAMB3
2. LAMC2, LGR6, LMO7, LMOD1, LOX, MAP3K7CL, MDFI, MFAP5, MME, MSRB3, MUSTN1, MYH11, MYH6, MYL9, MYLK, MYLK4, NEXN, NF2, NGFR, NOG, NOTCH3, NOX4, NRP2, OBSCN, OGN, OTUD1, PALLD, PCP4L1, PDE4DIP, PDGFD, PDGFRB, PLN, PLXNA1, PRXL2C, PXN, RASL12, RBPMS2, RGS5, RPRM, RRAD, SEC24D, SEMA3D, SERPINB5, SFN, SH3BGR, SLC38A11, SMIM3, SMOC1, SMTN, SNCG
3. SOD3, SPEG, SPHK1, SPON2, SSPN, TAGLN, TBX18, TCF21, TNS1, TP63, VASN, WFDC1, WT1, WWP2, ZBTB44

Category: Smooth muscle